Pathway figure: Long non-coding RNA SNHG4/microRNA-let-7e/KDM3A/p21 pathway is involved in the development of non-small cell lung cancer
Paper: The long non-coding RNA SNHG4/microRNA-let-7e/KDM3A/p21 pathway is involved in the development of non-small cell lung cancer. Fan Wang, et al. Mol Ther Oncolytics. 2021 Mar 26;20:634-645. PMC7995486, AF1
Text mining of the figure suggests these Homo sapiens genes: SNHG4, MIRLET7E, KDM3A, CDKN1A, TCEAL1, NSG1, H3P16

Caption: Figure.
